Pathway figure: An overview of ATM/ATR-CDK2-CDC25C pathway in addition to the results of the study
Paper: The Expression and Clinical Outcome of pCHK2-Thr68 and pCDC25C-Ser216 in Breast Cancer. Huayong Jiang, et al. Int J Mol Sci. 2016 Nov;17(11):1803. PMC5133804, F3
Candidate Homo sapiens genes, from OCR of the figure and alias matching: TP53, CHEK2, CDC25C

Caption: An overview of ATM/ATR-CDK2-CDC25C pathway in addition to the results of the study. Arrows inside the boxes indicate increased levels of CHK2 and CDC25C; all other arrows indicate “leading to”.
